# HPS5
Organism: Homo sapiens

Complexes listed under this subunit:
BLOC-2: HPS6, HPS3, HPS5 [CORUM, Compleat, ComplexPortal, SIGNOR, hu.MAP3; PMID 14718540, 30387913, 23247405, 23726022, 14755292, 25189619, 15030569]